Relations of Homo sapiens SNORD31 in Comparative Toxicogenomics Database, through Pathway Commons

SNORD31 is affected by aflatoxin B1 [PMID 27153756].